SUCNR1 in adipocytes controls energy homeostasis by modulating circadian clock and LEP expression. (Mouse)
GO-CAM causal activity model. Organism: Mus musculus.
Gene products: Bmal1, Cebpa, Lep, Mapk8, Prkaa1, Sucnr1

Steps, upstream to downstream:
1. G protein-coupled receptor activity, enabled by Sucnr1 [PMID 18820681]
   occurs in: plasma membrane (part of white adipocyte) [GO_REF:0000033]
   part of: energy homeostasis [PMID 36977414]
   small-molecule activator (+): succinate(2-)
   indirectly positively regulates (+) step 2 (Prkaa1 AMP-activated protein kinase activity) [PMID 18820681]
2. AMP-activated protein kinase activity, enabled by Prkaa1 [MGI:MGI:5005039, PMID 21459323]
   occurs in: cytoplasm (part of white adipocyte) [PMID 18381428]
   part of: energy homeostasis [PMID 36977414]
   indirectly positively regulates (+) step 3 (Mapk8 JUN kinase activity) [MGI:MGI:5005039, PMID 21459323]
3. JUN kinase activity, enabled by Mapk8 [MGI:MGI:1855744, PMID 10811224]
   occurs in: cytoplasm (part of white adipocyte) [PMID 29078390]
   part of: energy homeostasis [PMID 36977414]
   indirectly positively regulates (+) step 4 (Bmal1 transcription coregulator activity) [MGI:MGI:1855744, PMID 10811224]
4. transcription coregulator activity, enabled by Bmal1 [PMID 26166747]
   input: Cebpa [PMID 26166747]
   occurs in: nucleus (part of white adipocyte) [MGI:MGI:5882311, PMID 26776516]
   part of: circadian regulation of gene expression (part of energy homeostasis) [MGI:MGI:5568140, MGI:MGI:6331398, PMID 24736997, PMID 31294688]
   directly positively regulates (+) step 5 (Cebpa DNA-binding transcription activator activity, RNA polymerase II-specific) [PMID 26166747]
5. DNA-binding transcription activator activity, RNA polymerase II-specific, enabled by Cebpa [PMID 26166747, PMID 36977414]
   input: Lep [PMID 26166747, PMID 36977414]
   occurs in: nucleus (part of white adipocyte) [PMID 36977414]
   part of: energy homeostasis [PMID 36977414]
   indirectly positively regulates (+) step 6 (Lep hormone activity) [PMID 26166747, PMID 36977414]
6. hormone activity, enabled by Lep [GO_REF:0000033]
   occurs in: extracellular region [GO_REF:0000033]
   part of: energy homeostasis [PMID 36977414]